MNXR152387: diglucosyl diacylglycerol synthase (1,6-linking)

Reaction: UDP (MNXM1102128) + H(+) (MNXM1) + a 1,2-diacyl-3-O-[beta-D-glucopyranosyl-(1->6)-O-beta-D-glucopyranosyl]-sn-glycerol (MNXM732842) = UDP-alpha-D-glucose (MNXM1364019) + a 1,2-diacyl-3-O-(beta-D-glucopyranosyl)-sn-glycerol (MNXM726130)
Mass and charge balanced.
EC numbers: 2.4.1.315 (diglucosyl diacylglycerol synthase (1,6-linking))

The same reaction in each source database:
- MetaCyc RXN-15117: UDP-alpha-D-glucose + a 1,2-diacyl-3-O-(beta-D-glucopyranosyl)-sn-glycerol => a 1,2-diacyl-3-O-[beta-D-glucopyranosyl-(1->6)-O-beta-D-glucopyranosyl]-sn-glycerol + UDP + H+
